A drug

Properties:
- Component: Fluticasone furoate, Umeclidinium bromide, (Vilanterol trifenatate | Vilanterol)

Efficacy:
- Bronchodilator

Diseases:
- Chronic obstructive pulmonary disease

Interactions:
- Drug interaction

This drug is Fluticasone furoate, umeclidinium bromide and vilanterol.
KEGG drug D11035
Also called: Trelegy ellipta (TN)

Classification:
- Anatomical Therapeutic Chemical (ATC) classification > R RESPIRATORY SYSTEM > R03 DRUGS FOR OBSTRUCTIVE AIRWAY DISEASES > R03A ADRENERGICS, INHALANTS > R03AL Adrenergics in combination with anticholinergics incl. triple combinations with corticosteroids > R03AL08 Vilanterol, umeclidinium bromide and fluticasone furoate
- USP drug classification > Respiratory Tract/Pulmonary Agents > Bronchodilator Combinations > Fluticasone Furoate/ Umeclidinium/ Vilanterol
- Therapeutic category of drugs in Japan > 2  Agents affecting individual organs > 22  Respiratory organ agents > 229  Miscellaneous > 2290  Miscellaneous
- New drug approvals in Europe [br08329.html] > European public assessment reports (EPAR) authorised medicine

Comment:
- Therapeutic category: 2290
- ATC code: R03AL08
- Product: D11035<JP/US>

Cross-references:
- PubChem: 350078354
